Coenzyme A biosynthesis in Bifidobacterium longum (strain DJO10A)

Class: Cofactor biosynthesis

Sub-pathway: CoA from (R)-pantothenate
Step 1 of 5: Type III pantothenate kinase, gene coaX (BLD_0920), UniProt B3DT97, EC 2.7.1.33
  (R)-pantothenate + ATP = (R)-4'-phosphopantothenate + ADP + H(+) [RHEA:16373]
  Cofactors: NH4(+), K(+)
  Location: Cytoplasm
  Evidence for the pathway: by sequence model
Step 4 of 5: Phosphopantetheine adenylyltransferase, gene coaD (BLD_1037), UniProt B3DTL4, EC 2.7.7.3
  (R)-4'-phosphopantetheine + ATP + H(+) = 3'-dephospho-CoA + diphosphate [RHEA:19801]
  Cofactors: Mg(2+)
  Location: Cytoplasm
  Evidence for the pathway: by sequence model
